Organism: Alternaria solani 548
Core enzymes: HR-PKS

Genes, in cluster order
- sol6 (BAJ09784.1): cytochrome P450 monooxygenase Sol6
- sol5 (BAJ09785.1): FAD-linked oxidoreductase/Diels-Alderase Sol5
- sol4 (BAJ09786.1): transcription factor Sol4
- sol3 (BAJ09787.1): short-chain dehydrogenase/reductase Sol3
- sol2 (BAJ09788.1): methyltransferase Sol2
- sol1 (BAJ09789.1): polyketide synthase Sol1

References: PMID 20486243, doi:10.1002/cbic.201000173

The cluster makes solanapyrone A (FunBGCs FBGC00044).